Reaction: L-Cysteine + O2 + Hercynine <-> H2O + S-(Hercyn-2-yl)-L-cysteine S-oxide (SABIO-RK)

Neurospora crassa: hercynylcysteine S-oxide synthase (EC 1.14.99.51), egt-1 (Q7RX33). Source: Bioinformatic and biochemical characterizations of C-S bond formation and cleavage enzymes in the fungus Neurospora crassa ergothioneine biosynthetic pathway (PMID 25275953).
  L-Cysteine + Hercynine + O2 => S-(Hercyn-2-yl)-L-cysteine S-oxide + H2O; cofactor Fe2+; recombinant; pH 8, 23 °C; concentration(O2) 0.00025 M, concentration(unknown compound) 3.7e-07 M, kcat 2.267 ± 0.06667 s^-1, Km(Hercynine) 0.000436 ± 3e-05 M, concentration(L-Cysteine) 0 to 0.01 M, concentration(Hercynine) 0 to 0.01 M, Km(L-Cysteine) 0.000603 ± 4e-05 M